Organism: Escherichia coli (strain 55989 / EAEC)

Sub-pathway: CO(2) and formate from oxalate
Step 1 of 2: Formyl-CoA:oxalate CoA-transferase, gene frc (EC55989_2667), UniProt B7LBS7, EC 2.8.3.16
  formyl-CoA + oxalate = oxalyl-CoA + formate [RHEA:16545]
  Function: Involved in the catabolism of oxalate and in the adapatation to low pH via the induction of the oxalate-dependent acid tolerance response (ATR). Catalyzes the transfer of the CoA moiety from formyl-CoA to oxalate (By similarity).
  Evidence for the pathway: by sequence model

Pathway: oxalate degradation (metabolic intermediate degradation) in Escherichia coli (strain 55989 / EAEC).
